An enzyme

[Reaction]
(S)-methylmalonyl-CoA + Na+[side 1] + H+[side 2] = propanoyl-CoA + CO2 + Na+[side 2]

[Substrates]
(S)-methylmalonyl-CoA; Na+[side 1]; H+[side 2]

[Products]
propanoyl-CoA; CO2; Na+[side 2]

The enzyme described above: (S)-methylmalonyl-CoA decarboxylase (sodium-transporting)
EC 7.2.4.3
Class: Translocases > Catalysing the translocation of inorganic cations > Linked to decarboxylation
Systematic name: (S)-methylmalonyl-CoA carboxy-lyase (propanoyl-CoA-forming, sodium-transporting)
Also called: methylmalonyl-coenzyme A decarboxylase (ambiguous); (S)-2-methyl-3-oxopropanoyl-CoA carboxy-lyase (incorrect); (S)-methylmalonyl-CoA carboxy-lyase (ambiguous)

[Comment]
This bacterial enzyme couples the decarboxylation of (S)-methylmalonyl-CoA to propanoyl-CoA to the vectorial transport of Na+ across the cytoplasmic membrane, thereby creating a sodium ion motive force that is used for ATP synthesis. It is a membrane-associated biotin protein and is strictly dependent on sodium ions for activity.

[Orthologs]
methylmalonyl-CoA decarboxylase subunit alpha (mmdA, K01604)

[History]
EC 7.2.4.3 created 1972 as EC 4.1.1.41, modified 1983, modified 1986, transferred 2018 to EC 7.2.4.3

[References]
Galivan JH and Allen SH. Methylmalonyl coenzyme A decarboxylase. Its role in succinate decarboxylation by Micrococcus lactilyticus. J Biol Chem 243:1253-61 (1968) PMID:5646172
Hilpert W and Dimroth P. Conversion of the chemical energy of methylmalonyl-CoA decarboxylation into a Na+ gradient. Nature 296:584-5 (1982) PMID:7070502
Hoffmann A et al. The carboxyltransferase activity of the sodium-ion-translocating methylmalonyl-CoA decarboxylase of Veillonella alcalescens. Eur J Biochem 179:645-50 (1989) PMID:2920730
Huder JB and Dimroth P. Expression of the sodium ion pump methylmalonyl-coenzyme A-decarboxylase from Veillonella parvula and of mutated enzyme specimens in Escherichia coli. J Bacteriol 177:3623-30 (1995) PMID:7601825
Bott M et al. Methylmalonyl-CoA decarboxylase from Propionigenium modestum--cloning and sequencing of the structural genes and purification of the enzyme complex. Eur J Biochem 250:590-9 (1997) PMID:9428714
